Curated chemical-gene interactions, Comparative Toxicogenomics Database
Organism: Rattus norvegicus

The compound results in increased expression of mRNA:
- Col2a1, Mmp13 (PMID 38060174)
- Dio1, Slc26a4 (PMID 15922087)
- Fos, Jun (PMID 12475444)
- Cd86 (PMID 19035182)

The compound results in increased expression of protein:
- Fos, Jun (PMID 12475444)
- Il2 (PMID 19035182)

The compound deficiency results in decreased expression of protein:
- Cdk5r1 (PMID 22987596)
- Map1b (PMID 27444543)

The compound deficiency results in increased secretion of protein:
- Tshb (PMID 20882593)

Interactions in context:
- [the compound deficiency co-treated with sodium perchlorate] results in decreased expression of ALDH1L1 protein (PMID 30090431)
- [the compound deficiency co-treated with sodium perchlorate] results in decreased expression of ALDH5A1 protein (PMID 30090431)
- [the compound deficiency co-treated with sodium perchlorate] results in decreased expression of CTH protein (PMID 30090431)
- [[the compound deficiency co-treated with sodium perchlorate] affects the susceptibility to hexabromocyclododecane] which results in decreased expression of CYB5A protein (PMID 30090431)
- Methylnitrosourea inhibits the reaction [the compound results in increased expression of DIO1 mRNA] (PMID 15922087)
- [Selenium co-treated with the compound] results in increased expression of FOS mRNA (PMID 12666833)
- [Selenium co-treated with the compound] results in increased expression of FOS protein (PMID 12666833)
- [[the compound deficiency co-treated with sodium perchlorate] affects the susceptibility to hexabromocyclododecane] which results in decreased expression of FTCD protein (PMID 30090431)
- [[the compound deficiency co-treated with sodium perchlorate] affects the susceptibility to hexabromocyclododecane] which results in increased expression of GAMT protein (PMID 30090431)
- [the compound co-treated with Dibutyl Phthalate] results in increased expression of IFNG protein (PMID 29385629)
- pyrazolanthrone inhibits the reaction [[the compound co-treated with Dibutyl Phthalate] results in increased expression of IFNG protein] (PMID 29385629)
- [the compound co-treated with Dibutyl Phthalate] results in increased expression of IL17A protein (PMID 29385629)
- pyrazolanthrone inhibits the reaction [[the compound co-treated with Dibutyl Phthalate] results in increased expression of IL17A protein] (PMID 29385629)
- [the compound co-treated with Dibutyl Phthalate] results in increased expression of IL1B protein (PMID 29385629)
- [the compound co-treated with Dibutyl Phthalate] results in increased expression of IL6 protein (PMID 29385629)
- pyrazolanthrone inhibits the reaction [[the compound co-treated with Dibutyl Phthalate] results in increased expression of IL6 protein] (PMID 29385629)
- [the compound co-treated with Dibutyl Phthalate] results in increased phosphorylation of and results in increased activity of JUN protein (PMID 29385629)
- [Selenium co-treated with the compound] results in increased expression of JUN mRNA (PMID 12666833)
- [Selenium co-treated with the compound] results in increased expression of JUN protein (PMID 12666833)
- [the compound deficiency co-treated with sodium perchlorate] results in decreased expression of KRT18 protein (PMID 30090431)
- [the compound deficiency co-treated with sodium perchlorate] results in increased secretion of LEP protein (PMID 30090431)
- [the compound deficiency co-treated with sodium perchlorate] results in decreased secretion of LHB protein (PMID 30090431)
- the compound deficiency results in increased expression of and results in decreased phosphorylation of NFKBIA protein (PMID 27444543)
- [[the compound deficiency co-treated with sodium perchlorate] affects the susceptibility to hexabromocyclododecane] which results in increased expression of PON1 protein (PMID 30090431)
- [the compound deficiency co-treated with sodium perchlorate] results in decreased expression of PON1 protein (PMID 30090431)
- [[the compound deficiency co-treated with sodium perchlorate] affects the susceptibility to hexabromocyclododecane] which results in increased expression of PON2 protein (PMID 30090431)
- the compound deficiency results in decreased expression of and results in decreased phosphorylation of RELA protein (PMID 27444543)
- [the compound co-treated with Dibutyl Phthalate] results in increased expression of SERPINA7 protein (PMID 29385629)
- pyrazolanthrone inhibits the reaction [[the compound co-treated with Dibutyl Phthalate] results in increased expression of SERPINA7 protein] (PMID 29385629)
- Methylnitrosourea promotes the reaction [the compound results in increased expression of SLC26A4 mRNA] (PMID 15922087)
- SLC5A5 protein results in increased uptake of the compound (PMID 17408651)
- [the compound deficiency co-treated with sodium perchlorate] results in increased secretion of TSHB protein (PMID 30090431)

Effects on cell and tissue processes:
- [the compound deficiency co-treated with Selenium deficiency co-treated with thiocyanate] results in increased cell death, in Thyroid Gland (PMID 14500569)
- Methimazole inhibits the reaction [[the compound deficiency co-treated with Selenium deficiency co-treated with thiocyanate] results in increased cell death], in Thyroid Gland (PMID 14500569)
- the compound results in decreased cell growth involved in growth plate cartilage chondrocyte morphogenesis, in Hindlimb, Femur, Growth Plate, Cartilage, Articular (PMID 38060174)
- the compound deficiency results in decreased dendrite extension, in Cerebellum, Purkinje Cells (PMID 27444543)
- the compound deficiency results in decreased forebrain neuron development, in Dentate Gyrus, Interneurons (PMID 22987596)
- the compound results in decreased growth plate cartilage chondrocyte morphogenesis, in Hindlimb, Femur, Growth Plate, Cartilage, Articular (PMID 38060174)
- [Diethylhexyl Phthalate affects halogen metabolic process] which results in decreased abundance of the compound, in Urine (PMID 28054989)
- [bisphenol A results in decreased iodide transport] which affects the uptake of the compound, in Thyroid Gland (PMID 30352396)
- the compound results in decreased negative regulation of chondrocyte proliferation, in Hindlimb, Femur, Growth Plate, Cartilage, Articular (PMID 38060174)
- hexabromocyclododecane promotes the reaction [[the compound deficiency co-treated with sodium perchlorate] results in increased negative regulation of insulin secretion], in Blood (PMID 30090431)
- [the compound deficiency co-treated with sodium perchlorate] results in increased negative regulation of insulin secretion, in Blood (PMID 30090431)
- [the compound deficiency co-treated with sodium perchlorate] results in increased negative regulation of multicellular organism growth, in Body Regions (PMID 30090431)
- [the compound deficiency co-treated with sodium perchlorate] results in increased negative regulation of organ growth, in Liver (PMID 30090431)
- [the compound deficiency co-treated with sodium perchlorate] results in increased negative regulation of thyroid hormone generation, in Blood (PMID 30090431)
- [[the compound deficiency co-treated with sodium perchlorate] results in increased negative regulation of thyroid hormone generation] which results in decreased secretion of Thyroxine, in Blood (PMID 30090431)
- [[the compound deficiency co-treated with sodium perchlorate] results in increased negative regulation of thyroid hormone generation] which results in decreased secretion of Triiodothyronine, in Blood (PMID 30090431)
- [[the compound deficiency co-treated with sodium perchlorate] results in increased positive regulation of corticosterone secretion] which results in decreased secretion of Triiodothyronine, in Blood (PMID 30090431)
- the compound results in increased positive regulation of thyroid-stimulating hormone secretion, in Blood, Serum (PMID 38060174)
- [the compound co-treated with Dibutyl Phthalate] affects regulation of thyroid hormone generation, in Serum (PMID 29385629)
- pyrazolanthrone inhibits the reaction [[the compound co-treated with Dibutyl Phthalate] affects regulation of thyroid hormone generation], in Serum (PMID 29385629)
- [the compound deficiency co-treated with sodium perchlorate] results in increased response to toxic substance, in Blood (PMID 30090431)
- [[the compound deficiency co-treated with sodium perchlorate] results in increased response to toxic substance] which results in increased uptake of and affects the susceptibility to hexabromocyclododecane, in Blood (PMID 30090431)

Compound: Iodine (MeSH D007455)
